# BBC3 (BCL2 binding component 3)

Organism: Homo sapiens
Source: PhosphoSitePlus regulatory sites

Modified sites with a known effect (6):
- S10 phosphorylation: RARQEGSsPEPVEGL | domain PUMA | function: protein degradation; molecular association, regulation; ubiquitination | process: carcinogenesis, induced; cell growth, induced; apoptosis, inhibited | protein binding: FBXL20 (induced) | PMID 21364664; 21997190; 34587475
- Y58 phosphorylation: PTLLPAAyLCAPTAP | domain PUMA | function: protein degradation; intracellular localization | process: cell growth, induced; apoptosis, inhibited | PMID 24236056
- S96 phosphorylation: RPDGPQPsLSLAEQH | domain PUMA | function: molecular association, regulation; intracellular localization | protein binding: MPC1 (induced) | note: PUMA interacts with MPC and distrupts the oligomerization of MPC1 and MPC2 | PMID 30712844
- S106 phosphorylation: LAEQHLEsPVPSAPG | domain PUMA | function: molecular association, regulation; intracellular localization | protein binding: MPC1 (induced) | note: PUMA interacts with MPC and distrupts the oligomerization of MPC1 and MPC2 | PMID 30712844
- Y152 phosphorylation: ADDLNAQyERRRQEE | domain PUMA | function: protein degradation; intracellular localization | process: cell growth, induced; apoptosis, inhibited | PMID 24236056
- Y172 phosphorylation: PSPWRVLyNLIMGLL | domain PUMA | function: protein degradation; intracellular localization | process: cell growth, induced; apoptosis, inhibited | PMID 24236056

Protein type: Apoptosis; Mitochondrial
UniProt: Q9BXH1
